Immune cell senescence drives the formation of an immunosuppressive tumor microenvironment (TME)
Senescent immune cells in the tumor microenvironment: emerging insights into cancer immunotherapy resistance. Duolun Gao, et al. Front Immunol. 2025;16(NA). PMC12575372, F2

Immune cell senescence drives the formation of an immunosuppressive tumor microenvironment (TME). Senescent immune cells within the TME secrete senescence-associated secretory phenotype (SASP) factors that recruit regulatory T cells (Tregs) and myeloid-derived suppressor cells (MDSCs). These senescent cells can also induce senescence in neighboring immune cells, further amplifying SASP production. SASP factors and immune checkpoint molecules expressed by Tregs and MDSCs activate transcription factors such as mitogen-activated protein kinase (MAPK) and signal transducer and activator of transcription 1/3 (STAT1/3), while concurrently suppressing the mammalian target of rapamycin (mTOR) signaling pathway in CD8+ T cells. This dysregulation leads to reduced expression of CD27 and CD28, alongside increased levels of p38, p21, p16, and p53, thereby promoting CD8+ T cell senescence. Senescent T cells exhibit impaired autophagy, diminished secretion of perforin and granzyme B, and loss of cytotoxic activity. These effects are exacerbated by elevated cyclic AMP (cAMP) levels resulting from altered tumor metabolism and nutrient competition, especially for glucose, between Tregs and effector T cells. MDSCs further suppress antitumor immunity by inhibiting antigen presentation through recruitment of dendritic cells (DCs). Additionally, SASP components drive the polarization of macrophages from the pro-inflammatory M1 to the immunosuppressive M2 phenotype and impair NK cell-mediated cytotoxicity. Together, these senescence-driven changes facilitate immune evasion, support the development of an immunosuppressive TME, and promote tumor growth and metastasis

Candidate Homo sapiens genes, from OCR of the figure and alias matching: TAM, TIGIT, STAT1, STAT3, MTOR, CD28, CD86
